PRKG2: pathway-derived functional interactions
Reactome functional interaction network. Organism: Homo sapiens.

- PRKG2 acts on [activation] PLN, TNNI1.
- PRKG2 acts on [catalysis] IRAG1, ITPR1, KCNMA1, KCNMB1, KCNMB2, KCNMB3, KCNMB4, KRAS, PTS, SPR.
- PRKG2 inhibits (-) and is acted on by [activation, inhibition] CDK4, KCNQ3, KCNQ5, PRKAR1A, PRKAR2A, PRKAR2B.
- PRKG2 is functionally linked, without direction, to [same reaction] TRPC3, TRPC5, TRPV4.